Organism: Homo sapiens
Source: CORUM
Cell line: human leukemic T cell JA3 cells
Purification: coimmunoprecipitation
Reference: PMID 25575026

Subunits (2):
- CAPN1 (calpain 1): Calpain-1 catalytic subunit
- HSP90AB1 (heat shock protein 90 alpha family class B member 1): Heat shock protein HSP 90-beta

Complex: CAPN1-HSP90AB1 complex
Functions: proteolysis
